SEPTIN9 (septin 9)
Signalling relations curated in SPIKE. Organism: Homo sapiens.

Upstream: MYC inhibits (-) SEPTIN9 by transcription regulation. MYC putative target genes [Zeller 2006, PMID 17093053]
Interacts with: TRAF6 (Y2H) [PMID 17145710, 17353931]; SEPTIN2 (IP) [PMID 16189514]; HIF1A (Y2H) [PMID 17145710]; SEPTIN6 (IP) [PMID 16189514]; RAB10 (IP) [PMID 16169070]; GRB2 [PMID 17474147]